superpathway of pterocarpan biosynthesis (via daidzein)

Source: MetaCyc pathway diagram

Processes:
1. 2,4',7-trihydroxyisoflavanone => daidzein + H2O
   catalysed by: 2-hydroxyisoflavanone dehydratase (inhibited by p-chloromercuriphenylsulfonate, (R,R)-2,3-butanediol); 2-hydroxyisoflavanone dehydratase
2. NADPH + H+ + daidzein + O2 => NADP+ + H2O + 2'-hydroxydaidzein
   catalysed by: isoflavone-2'-hydroxylase; isoflavone 2'-hydroxylase
3. H+ + 2'-hydroxydaidzein + NADPH => (3R)-2'-hydroxydihydrodaidzein + NADP+
4. H+ + (3R)-2'-hydroxydihydrodaidzein + NADPH => NADP+ + (3R,4R)-7,2',4'-trihydroxyisoflavanol
   catalysed by: 2'-hydroxydihydrodaidzein reductase (inhibited by NADP+)
5. (3R,4R)-7,2',4'-trihydroxyisoflavanol => H2O + (6aR,11aR)-3,9-dihydroxypterocarpan
   catalysed by: pterocarpan synthase
6. (6aR,11aR)-3,9-dihydroxypterocarpan + O2 + H+ + NADPH => (-)-glycinol + NADP+ + H2O
   catalysed by: 3,9-dihydroxypterocarpan 6a-monooxygenase
7. (-)-glycinol + DMAPP => diphosphate + (6αS,11αS)-4-dimethylallyl-3,6α,9-trihydroxypterocarpan
   catalysed by: trihydroxypterocarpan dimethylallyltransferase [chloroplast inner membrane] (inhibited by IPP [chloroplast inner membrane])
8. (6αS,11αS)-4-dimethylallyl-3,6α,9-trihydroxypterocarpan + H+ + NADPH + O2 => 2 H2O + NADP+ + glyceollin I
   catalysed by: glyceollin synthase (inhibited by glyceollin I, ketoconazole, NADP+, thiocyanate)
9. DMAPP + (-)-glycinol => (6αS,11αS)-2-dimethylallyl-3,6α,9-trihydroxypterocarpan + diphosphate
   catalysed by: trihydroxypterocarpan dimethylallyltransferase [chloroplast inner membrane] (inhibited by IPP [chloroplast inner membrane])
10. NADPH + (6αS,11αS)-2-dimethylallyl-3,6α,9-trihydroxypterocarpan + H+ + O2 => glyceollin II + 2 H2O + NADP+
   catalysed by: glyceollin synthase [endoplasmic reticulum] (inhibited by glyceollin I [endoplasmic reticulum], ketoconazole [endoplasmic reticulum], NADP+ [endoplasmic reticulum], thiocyanate [endoplasmic reticulum])
11. H+ + O2 + (6αS,11αS)-2-dimethylallyl-3,6α,9-trihydroxypterocarpan + NADPH => NADP+ + 2 H2O + glyceollin III
   catalysed by: glyceollin synthase [endoplasmic reticulum] (inhibited by thiocyanate [endoplasmic reticulum], NADP+ [endoplasmic reticulum], glyceollin I [endoplasmic reticulum], ketoconazole [endoplasmic reticulum])
12. (6aR,11aR)-3,9-dihydroxypterocarpan + DMAPP => (-)-phaseollidin + diphosphate
   catalysed by: dimethylallylpyrophosphate: 3,9-dihydroxypterocarpan 10-dimethylallyl transferase [endoplasmic reticulum] (inhibited by (-)-phaseollin [endoplasmic reticulum], (-)-phaseollidin [endoplasmic reticulum])
13. (-)-phaseollidin + O2 + H+ + NADPH => 2 H2O + NADP+ + (-)-phaseollin

Identifier: PWY-2055
